Coa6 (MGI:MGI:1915142)
GO-CAM causal activity model. Organism: Mus musculus.

Other statements:
- Coa6 (located in mitochondrion) [PMID 18614015]